Complex: Collagen type XVIII trimer
Organism: Gallus gallus
Complex Portal accession: CPX-3173
Also called: Type XVIII collagen
Assembly: Homotrimer

Component of basement membranes (BMs) with the structural properties of both a collagen and a proteoglycan. Appears to play a major role in determining retinal structure as well as in the closure of the neural tube. Proteolytic cleavage within its C-terminal domain releases a fragment, endostatin, which has been reported to have anti-angiogenesis effects.

Properties: Triple-helices consisting of about 1000 amino acids per chain forming a coiled coil structure. Each polypeptide forms a left-handed helix in which every third residue, glycine, comes into the centre of the superhelix.

Gene Ontology: extracellular matrix structural constituent (GO:0005201); zinc ion binding (GO:0008270); collagen type XVIII trimer (GO:0030938)

Components:
UniProt O93419, 3 copies

Evidence: biological system reconstruction evidence based on orthology evidence used in manual assertion (ECO:0005544)
References: PMID 1916105, PMID 17876790